A drug

Properties:
  Formula: C26H25FN8O4
  Exact mass: 532.1983
  Mol weight: 532.53

Efficacy:
  Antineoplastic, Antimetabolite

Targets:
  TYMS

Pathways of the targets:
  Pyrimidine metabolism (hsa00240)
  One carbon pool by folate (hsa00670)

Class:
  Antineoplastic
  DG02018  Antimetabolite
  DG01978  Folic acid analog

Name of this drug: Plevitrexed (INN)
KEGG drug D10803

Classification:
  Drug groups > Antineoplastic > DG02018  Antimetabolite > DG01978  Folic acid analog
  Target-based classification of drugs > Enzymes > Transferases (EC2) > Methyltransferases > TYMS

Cross-references:
  CAS: 153537-73-6
  PubChem: 318172285
